Kinetic measurements of one enzymatic reaction
Bos taurus: aldehyde dehydrogenase (NAD+) (EC 1.2.1.3). Source: Bovine lens aldehyde dehydrogenase. Kinetics and mechanism (PMID 6651766).
  forward direction; tissue lens; rate law Michaelis-Menten; kcat 0.28 s^-1, concentration(Glycerate 3-phosphate) 0 to 0.0018 M, Km(Glycerate 3-phosphate) 0.000372 M, kcat/Km(Glycerate 3-phosphate) 751 M^-1 s^-1, Vmax 2.45e-06 mol s^-1 g^-1
Synechococcus sp.: glyceraldehyde-3-phosphate dehydrogenase (NADP+) (EC 1.2.1.9), Q55245. Source: Enzymic and molecular characterization of NADP-dependent glyceraldehyde-3-phosphate dehydrogenase from Synechococcus PCC 7942: resistance of the enzyme to hydrogen peroxide (PMID 8687418).
  reverse direction; rate law Michaelis-Menten; pH 8; concentration(Glycerate 3-phosphate) 0.002 M, Km(NADH) 0.00042 ± 1.05e-05 M, specific enz. activity 0.0004483 mol s^-1 g^-1
Thermoproteus tenax: glyceraldehyde-3-phosphate dehydrogenase (NADP+) (EC 1.2.1.9).
  forward direction; pH 7, 70 °C; Vmax 0.0006083 katal g^-1, concentration(unknown compound) 0.001 to 0.02 mg/ml, concentration(Glyceraldehyde 3-phosphate) 0.004 M, Km(NAD+) 0.0033 M, concentration(NAD+) 0 to 0.02 M
  forward direction; rate law Activation; pH 7, 70 °C; concentration(NAD+) 0 to 0.02 M, concentration(unknown compound) 0.001 to 0.02 mg/ml, Km(NAD+) 0.0014 M, concentration(AMP) 0.00086 M, Vmax 0.0006167 katal g^-1, concentration(Glyceraldehyde 3-phosphate) 0.004 M
  forward direction; rate law Michaelis-Menten; recombinant; pH 7, 70 °C; Vmax 0.0006333 katal g^-1, concentration(NAD+) 0 to 0.02 M, concentration(unknown compound) 0.001 to 0.02 mg/ml, Km(NAD+) 0.0031 M, concentration(Glyceraldehyde 3-phosphate) 0.004 M
  forward direction; rate law Hill Cooperativity; recombinant; pH 7, 70 °C; Hill coefficient(NAD+) 1.1, S_half(NAD+) 0.0004 M, concentration(Glyceraldehyde 3-phosphate) 0.004 M, concentration(Glucose 1-phosphate) 0.0001 M, concentration(unknown compound) 0.001 to 0.02 mg/ml, concentration(NAD+) 0 to 0.02 M
  forward direction; rate law Hill Cooperativity; recombinant; pH 7, 70 °C; Hill coefficient(NAD+) 1.9, concentration(unknown compound) 0.001 to 0.02 mg/ml, concentration(NADH) 0.00043 M, S_half(NAD+) 0.008 M, concentration(NAD+) 0 to 0.02 M, concentration(Glyceraldehyde 3-phosphate) 0.004 M
  forward direction; rate law Hill Cooperativity; recombinant; pH 7, 70 °C; concentration(NAD+) 0 to 0.02 M, Hill coefficient(NAD+) 1.2, concentration(Glyceraldehyde 3-phosphate) 0.004 M, concentration(ADP) 0.00086 M, concentration(unknown compound) 0.001 to 0.02 mg/ml, S_half(NAD+) 0.0017 M
  forward direction; rate law Hill Cooperativity; recombinant; pH 7, 70 °C; concentration(Glyceraldehyde 3-phosphate) 0.004 M, concentration(ATP) 0.017 M, concentration(NAD+) 0 to 0.02 M, S_half(NAD+) 0.03 M, Hill coefficient(NAD+) 1.4, concentration(unknown compound) 0.001 to 0.02 mg/ml
Thermoproteus tenax: glyceraldehyde-3-phosphate dehydrogenase (NADP+) (EC 1.2.1.9), gapN (O57693). Source: NAD+-dependent glyceraldehyde-3-phosphate dehydrogenase from Thermoproteus tenax. The first identified archaeal member of the aldehyde dehydrogenase superfamily is a glycolytic enzyme with unusual regulatory properties (PMID 9497334).
  forward direction; activated by AMP; rate law Activation; recombinant; pH 7, 70 °C; Km(NAD+) 0.0015 M, Vmax 0.000625 katal g^-1, concentration(unknown compound) 0.001 to 0.02 mg/ml, concentration(NAD+) 0 to 0.02 M, concentration(Glyceraldehyde 3-phosphate) 0.004 M, concentration(AMP) 0.00086 M
  forward direction; inhibited by NADP+; rate law Hill Cooperativity; recombinant; pH 7, 70 °C; concentration(NAD+) 0 to 0.02 M, concentration(Glyceraldehyde 3-phosphate) 0.004 M, Hill coefficient(NAD+) 1.6, S_half(NAD+) 0.0045 M, concentration(NADP+) 5e-05 M, concentration(unknown compound) 0.001 to 0.02 mg/ml
  forward direction; activated by AMP; rate law Hill Cooperativity; recombinant; pH 7, 70 °C; concentration(AMP) 0.00086 M, Hill coefficient(NAD+) 1.5, concentration(Glyceraldehyde 3-phosphate) 0.004 M, concentration(unknown compound) 0.001 to 0.02 mg/ml, concentration(NAD+) 0 to 0.02 M, S_half(NAD+) 0.0013 M

Reaction: NAD+ + H2O + Glyceraldehyde 3-phosphate <-> Glycerate 3-phosphate + NADH + H+ (SABIO-RK)
MetaNetX Reaction: MNXR150932